IFIT1: innate immunity interactions
Curated in InnateDB. Organism: Homo sapiens.

- CTNNB1 interacts with IFIT1 (physical association; IFIT1 dna). chromatin immunoprecipitation assay, epithelial cell, embryonic kidney cell line, PMID 21952047
- EIF3E physically interacts with IFIT1 (physical interaction). anti tag coimmunoprecipitation, PMID 15561726
- IFIT1 interacts with CDK9 (physical association; IFIT1 dna). chromatin immunoprecipitation assay, epithelial cell of lung, lung adenocarcinoma cell line, PMID 23596302
- IFIT1 interacts with IRF9 (physical association; IFIT1 dna). chromatin immunoprecipitation assays, epithelial cell, adrenocortical carcinoma cell, PMID 16195385
- IFIT1 interacts with POLR2F (transcriptional regulation). chromatin immunoprecipitation assay, lymphocyte, Burkitt lymphoma cell line, PMID 23994473
- IRF3 interacts with IFIT1 (physical association). chromatin immunoprecipitation assays, kidney cell line, PMID 15502848; affinity chromatography technology, epithelial cell of lung, lung adenocarcinoma cell line, PMID 17494065; chromatin immunoprecipitation assay, epithelial cell, embryonic kidney cell line, PMID 21952047; chromatin immunoprecipitation assay, epithelial cell of lung, lung adenocarcinoma cell line, PMID 23596302
- IRF3 interacts with IFIT1 (physical association; IFIT1 dna). chromatin immunoprecipitation assays, kidney cell line, PMID 15502848; affinity chromatography technology, epithelial cell of lung, lung adenocarcinoma cell line, PMID 17494065; chromatin immunoprecipitation assay, epithelial cell, embryonic kidney cell line, PMID 21952047; chromatin immunoprecipitation assay, epithelial cell of lung, lung adenocarcinoma cell line, PMID 23596302
- ISG15 interacts with IFIT1 (physical association). affinity chromatography technology, PMID 16009940; unspecified method, epithelial cell, cervical cancer cell line, PMID 16009940
- ISG15 physically interacts with IFIT1 (physical interaction). anti tag coimmunoprecipitation, epithelial cell, alveolar cell, PMID 16815975; coimmunoprecipitation, epithelial cell, cervical cancer cell line, PMID 16009940
- KHSRP interacts with IFIT1 (translational regulation; KHSRP as inhibitor). pull down, cervical carcinoma cell, PMID 17908789
- SMARCA4 interacts with IFIT1 (physical association; IFIT1 dna). chromatin immunoprecipitation assays, fibrosarcoma cell line, PMID 16195385
- STAT1 interacts with IFIT1 (physical association; IFIT1 dna). chromatin immunoprecipitation assays, epithelial cell, adrenocortical carcinoma cell, PMID 16195385
- STAT2 interacts with IFIT1 (physical association; IFIT1 dna). chromatin immunoprecipitation assays, epithelial cell, adrenocortical carcinoma cell, PMID 16195385
- TMEM173 interacts with IFIT1 (physical association). anti tag coimmunoprecipitation, kidney cell line, PMID 19416887; anti bait coimmunoprecipitation, kidney cell line, PMID 19416887